Biased M3 mAChR ligand PD 102807 mediates qualitatively distinct signaling to regulate airway smooth muscle phenotype
The biased M3 mAChR ligand PD 102807 mediates qualitatively distinct signaling to regulate airway smooth muscle phenotype. Eric Tompkins, et al. J Biol Chem. 2023 Oct;299(10):105209. PMC10520882, F7

PD 102807 is a biased M3 mAChR ligand that promotes GRK2/3-arrestin-dependent signaling via PKC-ι and CaMKK1. Biased M3 mAChR signaling is mediated by PKC-ι, a member of the atypical family of PKC, and the AMPK kinase, CaMKK1. AMPK then phosphorylates Raptor to inhibit the mTORC1 complex, resulting in a decrease of both phosphorylation of S6 ribosomal protein (mRNA translation pathway) and SRE-Luc activity (gene transcription pathway), leading to inhibition of TGF-β-induced a-SMA expression, a feature of ASM phenotypic modulation to a contractile ASM phenotype. MCh induces a canonical Gq/calcium-dependent M3 mAChR signaling. Though not addressed in the current study, internalization may play a role in biased M3 mAChR signaling. MCh-induced AMPK phosphorylation is transient, dependent on calcium mobilization, and mediated by both CaMKK1 and CaMKK2 isoforms and independent of PKC-ι. Due to its transient nature, MCh-induced activation of AMPK does not modulate ASM phenotype. AMPK, AMP-activated protein kinase; ASM, airway smooth muscle; CaMKK, Ca2+/calmodulin-dependent kinase kinases; mAChR, muscarinic acetylcholine receptor; MCh, methacholine; PKC-ι, protein kinase C iota.

Possible Homo sapiens genes, matched automatically to the figure's text: CAMKK1, CAMKK2, MTOR
